MNXR188393: Mevalonate kinase utp

Reaction: UTP + (R)-mevalonate = UDP + H(+) + (R)-5-phosphomevalonate
Mass and charge balanced.
EC numbers: 2.7.1.36 (mevalonate kinase)

The same reaction in each source database:
- BiGG MEVK4 (Mevalonate kinase utp): H+ + UDP C9H11N2O12P2 + R  5 Phosphomevalonate C6H10O7P = UTP C9H11N2O15P3 + R  Mevalonate C6H11O4
- ModelSEED rxn09614 (Mevalonate kinase; ERG12_4; mevalonate kinase (utp)): UTP + Mevalonic acid = UDP + H+ + 5-phosphomevalonate
